Organism: Cupriavidus necator (strain ATCC 17699 / DSM 428 / KCTC 22496 / NCIMB 10442 / H16 / Stanier 337) (Ralstonia eutropha)

Member: Fructose-bisphosphate aldolase, chromosomal, gene cbbAC (H16_B1384), UniProt Q59100, EC 4.1.2.13
  beta-D-fructose 1,6-bisphosphate = D-glyceraldehyde 3-phosphate + dihydroxyacetone phosphate [RHEA:14729]
  Cofactors: Zn(2+)
Member: Fructose-bisphosphate aldolase, plasmid, gene cbbAP (PHG416), UniProt Q59101, EC 4.1.2.13
  beta-D-fructose 1,6-bisphosphate = D-glyceraldehyde 3-phosphate + dihydroxyacetone phosphate [RHEA:14729]
  Cofactors: Zn(2+)
Member: Glyceraldehyde-3-phosphate dehydrogenase, chromosomal, gene cbbGC (H16_B1386), UniProt P50321, EC 1.2.1.12
  D-glyceraldehyde 3-phosphate + phosphate + NAD(+) = (2R)-3-phospho-glyceroyl phosphate + NADH + H(+) [RHEA:10300]
  Evidence for the pathway: curator inference (PMID:7763137)
Member: Glyceraldehyde-3-phosphate dehydrogenase, plasmid, gene cbbGP (PHG418), UniProt P50322, EC 1.2.1.12
  D-glyceraldehyde 3-phosphate + phosphate + NAD(+) = (2R)-3-phospho-glyceroyl phosphate + NADH + H(+) [RHEA:10300]
  Function: Could be involved in carbon fixation as a component of the Calvin cycle. Catalyzes the oxidative phosphorylation of glyceraldehyde 3-phosphate (G3P) to 1,3-bisphosphoglycerate (BPG) using the cofactor NAD. The first reaction step involves the formation of a hemiacetal intermediate between G3P and a cysteine residue, and this hemiacetal intermediate is then oxidized to a thioester, with concomitant reduction of NAD to NADH. The reduced NADH is then exchanged with the second NAD, and the thioester is attacked by a nucleophilic inorganic phosphate to produce BPG.
  Evidence for the pathway: curator inference (PMID:7763137)
Member: Phosphoglycerate kinase, chromosomal, gene cbbKC (H16_B1385), UniProt P50319, EC 2.7.2.3
  (2R)-3-phosphoglycerate + ATP = (2R)-3-phospho-glyceroyl phosphate + ADP [RHEA:14801]
  Location: Cytoplasm
Member: Phosphoglycerate kinase, plasmid, gene cbbKP (PHG417), UniProt P50320, EC 2.7.2.3
  (2R)-3-phosphoglycerate + ATP = (2R)-3-phospho-glyceroyl phosphate + ADP [RHEA:14801]
  Location: Cytoplasm
Member: Transketolase, chromosomal, gene cbbTC (H16_B1388), UniProt P21725, EC 2.2.1.1
  D-sedoheptulose 7-phosphate + D-glyceraldehyde 3-phosphate = aldehydo-D-ribose 5-phosphate + D-xylulose 5-phosphate [RHEA:10508]
  Cofactors: Mg(2+), Ca(2+), Mn(2+), Co(2+), thiamine diphosphate
  Function: Catalyzes the transfer of a two-carbon ketol group from a ketose donor to an aldose acceptor, via a covalent intermediate with the cofactor thiamine pyrophosphate (By similarity). Thus, catalyzes the reversible transfer of a two-carbon ketol group from sedoheptulose-7-phosphate to glyceraldehyde-3-phosphate, producing xylulose-5-phosphate and ribose-5-phosphate (By similarity).
  Evidence for the pathway: curator inference
Member: Transketolase, plasmid, gene cbbTP (PHG420), UniProt P21726, EC 2.2.1.1
  D-sedoheptulose 7-phosphate + D-glyceraldehyde 3-phosphate = aldehydo-D-ribose 5-phosphate + D-xylulose 5-phosphate [RHEA:10508]
  Cofactors: Mg(2+), Ca(2+), Mn(2+), Co(2+), thiamine diphosphate
  Evidence for the pathway: curator inference
Member: Phosphoribulokinase, plasmid, gene cfxP (PHG421), UniProt P19924, EC 2.7.1.19
  D-ribulose 5-phosphate + ATP = D-ribulose 1,5-bisphosphate + ADP + H(+) [RHEA:19365]
Member: Phosphoribulokinase, chromosomal, gene cfxP (H16_B1389), UniProt P19923, EC 2.7.1.19
  D-ribulose 5-phosphate + ATP = D-ribulose 1,5-bisphosphate + ADP + H(+) [RHEA:19365]

Pathway: Calvin cycle (carbohydrate biosynthesis) in Cupriavidus necator (strain ATCC 17699 / DSM 428 / KCTC 22496 / NCIMB 10442 / H16 / Stanier 337) (Ralstonia eutropha).
